Pathway figure: Choreography of Ca2+signaling and examples of virus-induced perturbations on Ca2+ homeostasis
Paper: Viral calciomics: Interplays between Ca2+ and virus. Yubin Zhou, et al. Cell Calcium. ;46(1):1-17. PMC3449087, F1

Caption: The choreography of Ca2+signaling and examples of virus-induced perturbations on Ca2+ homeostasis. Upon extracellular stimulation, the free cytosolic Ca2+ ([Ca2+]CYT ) rapidly increases by the entry of extracellular Ca2+ across the plasma membrane via Ca2+ channels, such as voltage-operated channels (VOC), receptor-operated channels (ROC), transient receptor potential ion-channel (TRP) and store-operated channels (SOC), or by the release of Ca2+ from internal stores (e.g., endoplasmic reticulum (ER), Golgi complex, and lysosomes) through inositol-1,4,5-triphosphate receptors (IP3 R) and ryanodine receptors (RyR) due to activation of membrane receptors (G protein coupled receptor [GPCR] and receptor tyrosine kinase [RTK]) and the subsequent synthesis of IP3. At the resting state, [Ca2+ ]CYT is maintained at submicromolar range by extruding Ca2+ outside of the plasma membrane via plasma membrane Ca2+-ATPase (PMCA) and Na2+/Ca2+ exchanger (NCX), or by pumping Ca2+ back into internal stores through sarcoplasmic/endoplasmic reticulum Ca2+-ATPase (SERCA) or secretory pathway Ca2+-ATPase (SPCA). In mitochondria, Ca2+ can easily pass through outer mitochondrial membrane pores and cross the inner mitochondrial membrane through the membrane-embedded Ca2+ uniporter. Ca2+ exits mitochondria through the opening of a non-selective high-conductance channel permeability transition pore (PTP) in the inner mitochondrial membrane and the Na+/Ca2+ exchanger (NCX). The Ca2+ signals are delivered by affecting the activity of Ca2+ buffers (e.g., calreticulin), Ca2+ effectors (e.g., CaM and S100A10) and Ca2+-regulated enzymes. The signals can also have “long-term” effects by modulating the activity of transcriptional factors including nuclear factor of activated T cells (NFAT) or Ca2+-dependent transcriptional cotransactivators (e.g., p300). Viral proteins are capable of perturbing the intracellular Ca2+ homeostasis by (1) modulating Ca2+ pumps and/or channels on the plasma membrane (e.g., Tat and gp120 of HIV-1, HBx of HBV; blue boxes); (2) triggering Ca2+ release from internal stores via IP3 R (e.g., NSP4 of rotavirus and Nef of HIV; purple boxes) or altering membrane permeability and pump activity of internal stores (e.g., 2B of coxsakievirus, p7 of HCV, and core protein of HCV; purple boxes,); (3) disrupting mitochondrial membrane permeabilization or potential (e.g., Vpr of HIV-1, p13II of HTLV-1, core protein of HCV and HBx of HBV; lemon boxes); (4) activating Ca2+-responsive transcriptional factors or coactivators, such as p300 (e.g., p12I of HTLV-1 and Vpr of HIV-1; yellow box) in the nucleus. Moreover, a variety of viral proteins interact with important cellular CaBPs, such as CaM, S100A10 and calreticulin, to remodel the Ca2+signaling network. The gradient color bar on the left indicates free Ca2+ concentration in subcellular compartments. Calcium ions are shown as cyan dots.
